Pathway figure: Working model illustrating the potential impact of milk exosome-derived miRNAs on the expression of p53
Paper: Milk disrupts p53 and DNMT1, the guardians of the genome: implications for acne vulgaris and prostate cancer. Bodo C. Melnik. Nutr Metab (Lond). 2017;14:55. PMC5556685, F2
Possible Homo sapiens genes, matched automatically to the figure's text: IGF1, IGF1R, AR, PTEN, FOXO1, BAX, TSC2

Caption: Working model illustrating the potential impact of milk exosome-derived miRNAs on the expression of p53. a. In the absence of milk miRNAs, p53 is abundantly expressed. p53 inhibits mechanistic target of rapamycin complex 1 (mTORC1) signaling and directly reduces the expression of IGF-1 receptor (IGF1R). p53 enhances sestrin1/2-mediated activation of AMK kinase (AMPK), a critical negative regulator of mTORC1. Furthermore, p53 induces the expression of FOXO1, which is a negative regulator of androgen receptor (AR). The expression of tumor necrosis factor-related apoptosis-inducing ligand (TRAIL) is upregulated by p53, which activates the extrinsic and intrinsic (mitochondrial) pathway of apoptosis. AR expression is negatively regulated by p53 resulting in decreased AR-mediated expression of miRNA-125b, which targets the pro-apoptotic proteins Bak and p53 at the mitochondrial membrane. This stimulates the interaction of p53 with Bak promoting the intrinsic pathway of apoptosis. b. During milk intake, milk exosomal miRNAs interrupt p53 signaling. This promotes the PI3K-AKT-mTORC1 pathway enhancing the expression of survivin, which is a negative regulator of caspase 3. Furthermore, milk miRNAs via attenuation of p53 and FOXO1 expression enhance AR signaling with subsequent upregulation of miRNA-125b. Increased miRNA-125b expression via AR signaling and milk miRNA-125b uptake down-regulate Bak-p53-interaction suppressing the intrinsic pathway of apoptosis. Thus, milk orchestrates both pro-survival and anti-apoptotic signaling, a most favorable constellation for the growing infant but a disastrous promoter of diseases in patients associated with disrupted p53 homeostasis such as acne vulgaris and prostate cancer
